hsa-miR-4745-3p
Mus musculus, miRTarBase

Content: experimentally tested microRNA to target interactions; genes are those of the organism named

Weak evidence from HITS-CLIP聽, PMID 24038734 (1):
Tmem127
